Isoprenoid Biosynthesis in Plastids.The  pathway produces the universal isoprenoid precursors isopentenyl diphosphate (IPP) and dimethylallyl diphosphate (DMAPP)
Arabidopsis J-Protein J20 Delivers the First Enzyme of the Plastidial Isoprenoid Pathway to Protein Quality Control. Pablo Pulido, et al. Plant Cell. 2013 Oct;25(10):4183-4194. PMC3877790, Figure 1

Isoprenoid Biosynthesis in Plastids.The pathway produces the universal isoprenoid precursors isopentenyl diphosphate (IPP) and dimethylallyl diphosphate (DMAPP). The production of from pyruvate and glyceraldehyde 3-phosphate (GAP) by the enzyme can be blocked with , whereas the production of from catalyzed by can be inhibited by fosmidomycin (FSM). Condensation of IPP and DMAPP units produces prenyl diphosphates of increasing size, such as geranyl diphosphate (GPP) and geranylgeranyl diphosphate (GGPP), which are the starting points for the biosynthesis of isoprenoid end-products. Dashed open arrows represent multiple biosynthetic steps.

Possible Homo sapiens genes, matched automatically to the figure's text: MEPE, CST9, RASA1
